Pathway figure: Review of the Molecular Genetics of Basal Cell Carcinoma; Inherited Susceptibility, Somatic Mutations, and Targeted Therapeutics
Paper: Review of the Molecular Genetics of Basal Cell Carcinoma; Inherited Susceptibility, Somatic Mutations, and Targeted Therapeutics. James M. Kilgour, et al. Cancers (Basel). 2021 Aug;13(15):3870. PMC8345475, F2
Possible Homo sapiens genes, matched automatically to the figure's text: HEY, IRF6, IRF4, FOXP1
Possible Mus musculus genes, matched automatically to the figure's text: Od, Irf6, Irf4, Foxp1

Caption: Downstream regulatory effects of NOTCH signaling on keratinocyte proliferation and differentiation. P53 induces NOTCH signaling though binding of a promotor region. Activation of the NOTCH signaling pathway involves proteolytic cleavage of the NOTCH intracellular domain, which is able to suppress AP-1 (a P53 inhibitor) further promoting NOTCH signaling. NOTCH down regulates keratinocyte proliferation through inhibition of p63, a transcription factor necessary for epidermal growth, and via enhancing expression of CDKN1A. NOTCH signaling regulates keratinocyte differentiation, through enhancing expression of transcription regulators (IRF6 and the Hes/Hey genes), as well as promoting signaling through the retinoic acid pathway. FOXP1 and IRF4 play a regulatory role in NOTCH signaling, both having a repressive function.
